Left side:
- (2E,6E)-farnesyl diphosphate [2-trans,6-trans-farnesyl diphosphate(3−)]: CHEBI:175763; formula C15H25O7P2, charge -3; SMILES CC(C)=CCC/C(C)=C/CC/C(C)=C/COP(=O)([O-])OP(=O)([O-])[O-]
Right side:
- (-)-alpha-cedrene [cedr-8-ene]: CHEBI:10216; formula C15H24, charge 0; SMILES CC1=CC[C@@]23C[C@@H]1C(C)(C)[C@@H]2CC[C@H]3C
- diphosphate [diphosphate(3−)]: CHEBI:33019; formula HO7P2, charge -3; SMILES O=P([O-])([O-])OP(=O)([O-])O
Reaction SMILES (left to right): CC(C)=CCC/C(C)=C/CC/C(C)=C/COP(=O)([O-])OP(=O)([O-])[O-]>>[H][C@@]12CC[C@@H](C)[C@@]13CC=C(C)[C@H](C3)C2(C)C.O=P([O-])([O-])OP(=O)([O-])O
Status: approved, chemically balanced.

Enzymes curated in Swiss-Prot (1 proteins, 1 organisms):
- Solanum habrochaites (Wild tomato) (Lycopersicon hirsutum): TPS14b, Sesquiterpene synthase 14b (G8H5N1; physiological direction left-to-right; experimental; PMID:21818683)

Literature: PMID:21818683

These participants make up RHEA:68536: (2E,6E)-farnesyl diphosphate = (-)-alpha-cedrene + diphosphate
Cross-references: MetaCyc RXN-8585
